gata4 (ZFIN:ZDB-GENE-980526-476)
Organism: Danio rerio
Type: Gene Ontology causal activity model

Annotated activities:
- gata4 acts causally upstream of or within swim bladder formation [PMID 23836893]
- gata4 acts causally upstream of or within cardiac muscle tissue regeneration [PMID 23791730]
- gata4 acts causally upstream of or within liver development [PMID 17507405]
- gata4 acts causally upstream of or within heart looping [PMID 20044811]
- gata4 acts causally upstream of or within myeloid cell differentiation [PMID 19297410]
- gata4 acts causally upstream of or within heart development [PMID 23836893]
- gata4 acts causally upstream of or within ventricular cardiac muscle tissue morphogenesis [PMID 23791730]
- gata4 acts causally upstream of or within embryonic heart tube development [PMID 17869240]
- gata4 acts causally upstream of or within positive regulation of transcription by RNA polymerase II [PMID 19441085]
- gata4 acts causally upstream of or within cardioblast migration to the midline involved in heart field formation [PMID 19297410]